Ubiquinone biosynthesis in Xylella fastidiosa (strain M12)

Class: Cofactor biosynthesis

Member: 4-hydroxybenzoate octaprenyltransferase, gene ubiA (Xfasm12_0053), UniProt B0U2A2, EC 2.5.1.39
  all-trans-octaprenyl diphosphate + 4-hydroxybenzoate = 4-hydroxy-3-(all-trans-octaprenyl)benzoate + diphosphate [RHEA:27782]
  Cofactors: Mg(2+)
  Location: Cell inner membrane; Multi-pass membrane protein
  Evidence for the pathway: by sequence model
Member: Ubiquinone/menaquinone biosynthesis C-methyltransferase UbiE, gene ubiE (Xfasm12_0829), UniProt B0U6V1, EC 2.1.1.163, 2.1.1.201
  a 2-demethylmenaquinol + S-adenosyl-L-methionine = a menaquinol + S-adenosyl-L-homocysteine + H(+) [RHEA:42640]
  a 2-methoxy-6-(all-trans-polyprenyl)benzene-1,4-diol + S-adenosyl-L-methionine = a 5-methoxy-2-methyl-3-(all-trans-polyprenyl)benzene-1,4-diol + S-adenosyl-L-homocysteine + H(+) [RHEA:28286]
  Evidence for the pathway: by sequence model
Member: Ubiquinone biosynthesis O-methyltransferase, gene ubiG (Xfasm12_1631), UniProt B0U3W1, EC 2.1.1.222, 2.1.1.64
  a 3-demethylubiquinol + S-adenosyl-L-methionine = a ubiquinol + S-adenosyl-L-homocysteine + H(+) [RHEA:44380]
  a 3-(all-trans-polyprenyl)benzene-1,2-diol + S-adenosyl-L-methionine = a 2-methoxy-6-(all-trans-polyprenyl)phenol + S-adenosyl-L-homocysteine + H(+) [RHEA:31411]
  Evidence for the pathway: by sequence model
Regulator: Probable protein kinase UbiB, gene ubiB (Xfasm12_1190), UniProt B0U2R2, EC 2.7.-.-
  Location: Cell inner membrane; Multi-pass membrane protein
  Function: Is probably a protein kinase regulator of UbiI activity which is involved in aerobic coenzyme Q (ubiquinone) biosynthesis.
